Dichlorvos
Canis lupus familiaris, Comparative Toxicogenomics Database, MeSH D004006

Dichlorvos results in decreased activity of protein:
- ACHE, BCHE (PMID 3627083)
